ethylene dichloride
Homo sapiens, Comparative Toxicogenomics Database, MeSH C024565

Ethylene dichloride results in increased expression of mRNA alternative form:
- BCL11B, C21orf58, DTNBP1, GARS1, MAD1L1, PRMT2, PRSS12, TMEM91, TRIO (PMID 37028497)

Ethylene dichloride results in increased expression of mRNA:
- BAX, CASP3, CYCS, MIR182 (PMID 34560092)
- AQP4 (PMID 37028497)

Ethylene dichloride results in increased expression of protein:
- BAX, CASP3 (PMID 34560092)
- AQP4 (PMID 37028497)

Ethylene dichloride results in decreased expression of mRNA:
- BCL2, MIR193B, PLD1 (PMID 34560092)

Ethylene dichloride results in decreased expression of protein:
- BCL2 (PMID 34560092)

Ethylene dichloride results in increased expression of protein modified form:
- CASP3 (PMID 34560092)

Interactions in context:
- [Antagomirs results in decreased expression of MIR182 mRNA] inhibits the reaction [ethylene dichloride results in increased expression of BAX mRNA] (PMID 34560092)
- [Antagomirs results in decreased expression of MIR182 mRNA] inhibits the reaction [ethylene dichloride results in increased expression of BAX protein] (PMID 34560092)
- [Antagomirs results in decreased expression of MIR182 mRNA] inhibits the reaction [ethylene dichloride results in decreased expression of BCL2 mRNA] (PMID 34560092)
- [Antagomirs results in decreased expression of MIR182 mRNA] inhibits the reaction [ethylene dichloride results in decreased expression of BCL2 protein] (PMID 34560092)
- [Antagomirs results in decreased expression of MIR182 mRNA] inhibits the reaction [ethylene dichloride results in increased expression of CASP3 mRNA] (PMID 34560092)
- [Antagomirs results in decreased expression of MIR182 mRNA] inhibits the reaction [ethylene dichloride results in increased expression of CASP3 protein] (PMID 34560092)
- [Antagomirs results in decreased expression of MIR182 mRNA] inhibits the reaction [ethylene dichloride results in increased expression of CASP3 protein modified form] (PMID 34560092)
- [Antagomirs results in decreased expression of MIR182 mRNA] inhibits the reaction [ethylene dichloride results in increased expression of CYCS mRNA] (PMID 34560092)
- CYP2E1 protein results in increased oxidation of ethylene dichloride (PMID 1664256)
- GSTA1 protein affects the metabolism of and results in increased activity of and results in increased susceptibility to ethylene dichloride (PMID 11673082)

Effects on cell and tissue processes:
- AQP4 protein affects the reaction [ethylene dichloride results in increased hypotonic response], in Fetus, Neuroglia, Cell Line, Transformed, Mitochondria (PMID 37028497)
- ethylene dichloride results in increased hypotonic response, in Fetus, Neuroglia, Cell Line, Transformed, Mitochondria (PMID 37028497)
- ethylene dichloride affects mitochondrion organization, in Fetus, Neuroglia, Cell Line, Transformed, Mitochondria (PMID 37028497)
- ethylene dichloride results in increased negative regulation of cell population proliferation, in Fetus, Neuroglia, Cell Line, Transformed (PMID 34560092)
- [Antagomirs results in decreased expression of MIR182 mRNA] inhibits the reaction [ethylene dichloride results in increased negative regulation of mitochondrial membrane potential], in Fetus, Neuroglia, Cell Line, Transformed (PMID 34560092)
- ethylene dichloride results in increased negative regulation of mitochondrial membrane potential, in Fetus, Neuroglia, Cell Line, Transformed (PMID 34560092)
- Val-Pro-Met-Leu-Lys inhibits the reaction [[Antagomirs results in decreased expression of MIR182 mRNA] inhibits the reaction [ethylene dichloride results in increased negative regulation of mitochondrial membrane potential]], in Fetus, Neuroglia, Cell Line, Transformed (PMID 34560092)
- Val-Pro-Met-Leu-Lys inhibits the reaction [ethylene dichloride results in increased negative regulation of mitochondrial membrane potential], in Fetus, Neuroglia, Cell Line, Transformed (PMID 34560092)
- Acetylcysteine inhibits the reaction [ethylene dichloride results in decreased positive regulation of cell population proliferation], in Jurkat Cells (PMID 23559643)
- ethylene dichloride results in decreased positive regulation of cell population proliferation, in Jurkat Cells (PMID 23559643)
- ethylene dichloride results in increased positive regulation of cytosolic calcium ion concentration, in Jurkat Cells (PMID 23559643)
- [Antagomirs results in decreased expression of MIR182 mRNA] inhibits the reaction [ethylene dichloride results in increased positive regulation of intrinsic apoptotic signaling pathway], in Fetus, Neuroglia, Cell Line, Transformed (PMID 34560092)
- ethylene dichloride results in increased positive regulation of intrinsic apoptotic signaling pathway, in Fetus, Neuroglia, Cell Line, Transformed (PMID 34560092)
- ethylene dichloride results in increased positive regulation of reactive oxygen species biosynthetic process, in Jurkat Cells (PMID 23559643)
- [Antagomirs results in decreased expression of MIR182 mRNA] inhibits the reaction [ethylene dichloride results in increased positive regulation of release of cytochrome c from mitochondria], in Fetus, Neuroglia, Cell Line, Transformed (PMID 34560092)
- ethylene dichloride results in increased positive regulation of release of cytochrome c from mitochondria, in Fetus, Neuroglia, Cell Line, Transformed (PMID 34560092)
